Relations of Homo sapiens IRAK4 in INOH, through Pathway Commons
Pathway Commons derived these pairs by rule from the database's reactions. Any PMIDs belong to those reactions, and may not test the pair. Where INOH names a whole class, such as kinases, every member is listed, tested or not.

IRAK4 changes the state of AKT1 [PMID 1374684, 1381348, 2466336, 2833705, 7543144, 7624799 and 118 more]; AKT2 [PMID 1374684, 1381348, 2466336, 2833705, 7543144, 7624799 and 123 more]; AKT3 [PMID 1374684, 1381348, 2466336, 2833705, 7543144, 7624799 and 118 more].
IRAK4 controls phosphorylation of AKT1 [PMID 15996891, 16303314]; AKT2 [PMID 15996891, 16303314]; AKT3 [PMID 15996891, 16303314].